Curated chemical-gene interactions, Comparative Toxicogenomics Database
Organism: organism not stated

The compound results in decreased activity of protein:
- FLT1, KDR, KIT, PDGFRA, PDGFRB (PMID 19956806)
- FLT4 (PMID 20616376)

Effects on cell and tissue processes:
- the compound results in increased negative regulation of protein tyrosine kinase activity (PMID 33271325)
- the compound results in increased negative regulation of vascular endothelial growth factor receptor signaling pathway (PMID 33271325)

Compound: pazopanib (MeSH C516667)
